D-glucarate degradation: steps and enzymes across species

Class: Carbohydrate acid metabolism. Curated in 60 organisms.

Members:
- Alpha-ketoglutaric semialdehyde dehydrogenase (EC 1.2.1.26), 1 protein: 2,5-dioxopentanoate + NADP(+) + H2O = 2-oxoglutarate + NADPH + 2 H(+)
- Alpha-ketoglutaric semialdehyde dehydrogenase 2 (EC 1.2.1.26), 1 protein: 2,5-dioxopentanoate + NADP(+) + H2O = 2-oxoglutarate + NADPH + 2 H(+); 2,5-dioxopentanoate + NAD(+) + H2O = 2-oxoglutarate + NADH + 2 H(+)

Sub-pathway: 2,5-dioxopentanoate from D-glucarate
Step 1 of 2:
- Glucarate dehydratase (EC 4.2.1.40), 4 proteins: D-glucarate = 5-dehydro-4-deoxy-D-glucarate + H2O; L-idarate = D-glucarate
- Probable glucarate dehydratase (EC 4.2.1.40), 2 proteins: D-glucarate = 5-dehydro-4-deoxy-D-glucarate + H2O; L-idarate = D-glucarate
Step 2 of 2:
- Probable 5-dehydro-4-deoxyglucarate dehydratase (EC 4.2.1.41), 53 proteins: 5-dehydro-4-deoxy-D-glucarate + H(+) = 2,5-dioxopentanoate + CO2 + H2O
- 5-dehydro-4-deoxyglucarate dehydratase (EC 4.2.1.41), 2 proteins: 5-dehydro-4-deoxy-D-glucarate + H(+) = 2,5-dioxopentanoate + CO2 + H2O
- Probable 5-dehydro-4-deoxyglucarate dehydratase 1 (EC 4.2.1.41), 2 proteins: 5-dehydro-4-deoxy-D-glucarate + H(+) = 2,5-dioxopentanoate + CO2 + H2O
- Probable 5-dehydro-4-deoxyglucarate dehydratase 2 (EC 4.2.1.41), 2 proteins: 5-dehydro-4-deoxy-D-glucarate + H(+) = 2,5-dioxopentanoate + CO2 + H2O
